Curated chemical-gene interactions, Comparative Toxicogenomics Database
Organism: Homo sapiens

The compound results in decreased activity of protein:
- KCNH2 (PMID 28551711)

Interactions in context:
- Diclofenac inhibits the reaction [UGT2B7 protein results in increased glucuronidation of the compound] (PMID 15608137)
- UGT2B7 protein results in increased glucuronidation of the compound (PMID 15608137)

Compound: denopamine (MeSH C037293)
